# FZD2+LRP6
Organism: Homo sapiens
Identifier: complex of O75581_Q14332

Regulation collected from pathway and interaction resources:
1. WNT1 (Proto-oncogene Wnt-1) acts on FZD2+LRP6 [CellChatDB, CellPhoneDB, Cellinker, ICELLNET; PMID 23209147, 28733458]
2. WNT3 (Proto-oncogene Wnt-3) acts on FZD2+LRP6 [CellChatDB, CellPhoneDB, Cellinker, ICELLNET; PMID 23209147, 28733458]
3. WNT3A (Protein Wnt-3a) acts on FZD2+LRP6 [CellChatDB, CellPhoneDB, Cellinker, ICELLNET; PMID 23209147, 28733458]
4. WNT4 (Protein Wnt-4) acts on FZD2+LRP6 [CellChatDB, CellPhoneDB, HPMR; PMID 12325120, 23209147]
5. WNT5A (Protein Wnt-5a) acts on FZD2+LRP6 [CellPhoneDB, ICELLNET; PMID 24032637, 35303793]
6. WNT7B (Protein Wnt-7b) acts on FZD2+LRP6 [CellChatDB, CellPhoneDB, Cellinker, ICELLNET; PMID 23209147, 28733458]
7. WNT10A (Protein Wnt-10a) acts on FZD2+LRP6 [CellChatDB, Cellinker; PMID 23209147]
8. WNT10B (Protein Wnt-10b) acts on FZD2+LRP6 [CellChatDB, Cellinker; PMID 23209147]
9. WNT16 (Protein Wnt-16) acts on FZD2+LRP6 [CellChatDB, CellPhoneDB, Cellinker; PMID 23209147]
10. WNT2 (Protein Wnt-2) acts on FZD2+LRP6 [CellChatDB, CellPhoneDB, Cellinker; PMID 23209147]
11. WNT2B (Protein Wnt-2b) acts on FZD2+LRP6 [CellChatDB, CellPhoneDB, Cellinker; PMID 23209147]
12. WNT5B (Protein Wnt-5b) acts on FZD2+LRP6 [CellPhoneDB, ICELLNET; PMID 34017835]
13. WNT6 (Protein Wnt-6) acts on FZD2+LRP6 [CellChatDB, CellPhoneDB, Cellinker; PMID 23209147]
14. WNT7A (Protein Wnt-7a) acts on FZD2+LRP6 [CellChatDB, CellPhoneDB, Cellinker; PMID 23209147]
15. WNT8A (Protein Wnt-8a) acts on FZD2+LRP6 [CellChatDB, CellPhoneDB, Cellinker; PMID 23209147]
16. WNT8B (Protein Wnt-8b) acts on FZD2+LRP6 [CellChatDB, CellPhoneDB, Cellinker; PMID 23209147]
17. WNT9A (Protein Wnt-9a) acts on FZD2+LRP6 [CellChatDB, CellPhoneDB, Cellinker; PMID 23209147]
18. WNT9B (Protein Wnt-9b) acts on FZD2+LRP6 [CellChatDB, CellPhoneDB, Cellinker; PMID 23209147]
19. Signalling regulators without a cited paper, each inhibits FZD2+LRP6: APCDD1, RNF43, ZNRF3 [CellChatDB-cofactors]
20. Signalling regulators without a cited paper, each activates FZD2+LRP6: BAMBI [CellChatDB-cofactors]

Intercellular roles and location: cell surface, cell surface ligand, intracellular, plasma membrane, receptor, transmembrane